C1b-C1b:C1b+*-*+O2b:C2b-C1y; C1b-C1y:C1b+*+*-*+C1y+C1z:C2b-C2b; C2b-C1y:*-C1y:C1b+C2c-C1b+C1z; C2c-C1z:*-C1y:C1a+C1b+C2b-C1a+C1b+C1y
KEGG reaction class RC00796 (atom-type changes at the reaction centre, the different atoms and the matched atoms)

Substrate-product pairs:
  Squalene / Presqualene diphosphate
  Prephytoene diphosphate / Lycopaoctaene

Reactions:
  Presqualene diphosphate + NADPH + H+ <=> Diphosphate + Squalene + NADP+ (R02872)
  Prephytoene diphosphate + NADPH + H+ <=> Lycopaoctaene + Diphosphate + NADP+ (R12280)

Pathways:
  Steroid biosynthesis (rn00100)
  Sesquiterpenoid and triterpenoid biosynthesis (rn00909)
  Metabolic pathways (rn01100)
  Biosynthesis of secondary metabolites (rn01110)

Orthologs:
  farnesyl-diphosphate farnesyltransferase [EC:2.5.1.21] (K00801)
  lycopaoctaene synthase [EC:2.5.1.148] (K23152)
